RHEBL1 (Ras homolog enriched in brain like 1)
Signalling relations curated in SPIKE. Organism: Homo sapiens.

- Interacts with: TXNL4A (IP) [PMID 16189514]; MTOR (IP) [PMID 16098514]